(3R,6R)-3-hydroxy-10'-apo-alpha-carotenal (cpd39565) in ModelSEED biochemistry

formula C27H36O2, charge 0; SMILES CC1=C[C@H](O)CC(C)(C)[C@H]1/C=C/C(C)=C/C=C/C(C)=C/C=C/C=C(C)/C=C/C=O; InChIKey QUMCCRHAAVCYTC-YRJFDJKRSA-N

Synonyms: (3R,6R)-3-hydroxy-10'-apo-epsilon-carotenal

ChEBI 177903

Formed in:
- O2 + Lutein => 3-hydroxy-9-apo-beta-caroten-9-one + (3R,6R)-3-hydroxy-10'-apo-alpha-carotenal (rxn56525)
Consumed in:
- O2 + (3R,6R)-3-hydroxy-10'-apo-alpha-carotenal => 4,9-dimethyldodeca-2,4,6,8,10-pentaene-1,12-dial + (3R,6R)-hydroxy-alpha-ionone (rxn56526)